Drug: Pregabalin (JAN/USAN/INN)
KEGG drug D02716
Also called: Lyrica (TN)

Properties:
* Formula: C8H17NO2
* Exact mass: 159.1259
* Mol weight: 159.23

Efficacy:
* Anticonvulsant, Pain relief

Diseases:
* Diabetic peripheral neuropathy
* Postherpetic neuralgia
* Fibromyalgia

Pathways of the targets:
* MAPK signaling pathway (hsa04010)

Class:
* Neuropsychiatric agent
* DG03199  Antiepileptic agent
* DG02037  GABA mimetic antiepileptic
* DG01574  Calcium channel alpha-2 delta blocker

Products:
* PREGABALIN (A-S Medication Solutions), PREGABALIN (A-S Medication Solutions), PREGABALIN (A-S Medication Solutions), PREGABALIN (A-S Medication Solutions), PREGABALIN (A-S Medication Solutions), PREGABALIN (A-S Medication Solutions), PREGABALIN (Advagen Pharma), PREGABALIN (Advanced Rx Pharmacy of Tennessee), PREGABALIN (Advanced Rx Pharmacy of Tennessee), PREGABALIN (Advanced Rx Pharmacy of Tennessee), PREGABALIN (Advanced Rx Pharmacy of Tennessee), PREGABALIN (Advanced Rx Pharmacy of Tennessee), PREGABALIN (Advanced Rx Pharmacy of Tennessee), PREGABALIN (Advanced Rx Pharmacy of Tennessee), PREGABALIN (Advanced Rx Pharmacy of Tennessee), PREGABALIN (Advanced Rx Pharmacy of Tennessee), PREGABALIN (Advanced Rx Pharmacy of Tennessee), PREGABALIN (Advanced Rx Pharmacy of Tennessee), PREGABALIN (Advanced Rx Pharmacy of Tennessee), PREGABALIN (Advanced Rx Pharmacy of Tennessee), PREGABALIN (Advanced Rx of Tennessee), PREGABALIN (Advanced Rx of Tennessee), PREGABALIN (Advanced Rx of Tennessee), PREGABALIN (Advanced Rx of Tennessee), PREGABALIN (Advanced Rx of Tennessee), PREGABALIN (Advanced Rx of Tennessee), PREGABALIN (Advanced Rx of Tennessee), PREGABALIN (Alembic Pharmaceuticals Limited), PREGABALIN (Alembic Pharmaceuticals), PREGABALIN (American Health Packaging), PREGABALIN (Amneal Pharmaceuticals NY LLC), PREGABALIN (Amneal Pharmaceuticals NY LLC), PREGABALIN (Aphena Pharma Solutions - Tennessee), PREGABALIN (Aphena Pharma Solutions - Tennessee), PREGABALIN (Aphena Pharma Solutions - Tennessee), PREGABALIN (Aphena Pharma Solutions - Tennessee), PREGABALIN (Aphena Pharma Solutions - Tennessee), PREGABALIN (Aphena Pharma Solutions - Tennessee), PREGABALIN (Aphena Pharma Solutions - Tennessee), PREGABALIN (Aphena Pharma Solutions - Tennessee), PREGABALIN (Aphena Pharma Solutions - Tennessee), PREGABALIN (Aphena Pharma Solutions - Tennessee), PREGABALIN (Aphena Pharma Solutions - Tennessee), PREGABALIN (Aphena Pharma Solutions - Tennessee), PREGABALIN (Aphena Pharma Solutions - Tennessee), PREGABALIN (Aphena Pharma Solutions - Tennessee), PREGABALIN (Aphena Pharma Solutions - Tennessee), PREGABALIN (Aphena Pharma Solutions - Tennessee), PREGABALIN (Aphena Pharma Solutions - Tennessee), PREGABALIN (Aphena Pharma Solutions - Tennessee), PREGABALIN (Aphena Pharma Solutions - Tennessee), PREGABALIN (Aphena Pharma Solutions - Tennessee), PREGABALIN (Aphena Pharma Solutions - Tennessee), PREGABALIN (Aphena Pharma Solutions - Tennessee), PREGABALIN (Aphena Pharma Solutions - Tennessee), PREGABALIN (Aphena Pharma Solutions - Tennessee), PREGABALIN (Aphena Pharma Solutions - Tennessee), PREGABALIN (Ascend Laboratories), PREGABALIN (Ascend Laboratories), PREGABALIN (Asclemed USA), PREGABALIN (Asclemed USA), PREGABALIN (Asclemed USA), PREGABALIN (Aurobindo Pharma Limited), PREGABALIN (AvKARE), PREGABALIN (AvPAK), PREGABALIN (Bryant Ranch Prepack), PREGABALIN (Bryant Ranch Prepack), PREGABALIN (Bryant Ranch Prepack), PREGABALIN (Bryant Ranch Prepack), PREGABALIN (Bryant Ranch Prepack), PREGABALIN (Bryant Ranch Prepack), PREGABALIN (Bryant Ranch Prepack), PREGABALIN (Bryant Ranch Prepack), PREGABALIN (Bryant Ranch Prepack), PREGABALIN (Bryant Ranch Prepack), PREGABALIN (Bryant Ranch Prepack), PREGABALIN (Bryant Ranch Prepack), PREGABALIN (Bryant Ranch Prepack), PREGABALIN (Bryant Ranch Prepack), PREGABALIN (Bryant Ranch Prepack), PREGABALIN (Bryant Ranch Prepack), PREGABALIN (Bryant Ranch Prepack), PREGABALIN (Bryant Ranch Prepack), PREGABALIN (Bryant Ranch Prepack), PREGABALIN (Bryant Ranch Prepack), PREGABALIN (Bryant Ranch Prepack), PREGABALIN (Bryant Ranch Prepack), PREGABALIN (Bryant Ranch Prepack), PREGABALIN (Bryant Ranch Prepack), PREGABALIN (Bryant Ranch Prepack), PREGABALIN (Bryant Ranch Prepack), PREGABALIN (Bryant Ranch Prepack), PREGABALIN (Bryant Ranch Prepack), PREGABALIN (Bryant Ranch Prepack), PREGABALIN (Bryant Ranch Prepack), PREGABALIN (Bryant Ranch Prepack), PREGABALIN (Bryant Ranch Prepack), PREGABALIN (Bryant Ranch Prepack), PREGABALIN (Bryant Ranch Prepack), PREGABALIN (Bryant Ranch Prepack), PREGABALIN (Bryant Ranch Prepack), PREGABALIN (Bryant Ranch Prepack), PREGABALIN (Bryant Ranch Prepack), PREGABALIN (Bryant Ranch Prepack), PREGABALIN (Bryant Ranch Prepack), PREGABALIN (Cadila Pharmaceuticals Limited), PREGABALIN (Camber Pharmaceuticals), PREGABALIN (Cardinal Health 107), PREGABALIN (Chartwell RX), PREGABALIN (Cipla USA), PREGABALIN (Clinical Solutions Wholesale), PREGABALIN (Coupler LLC), PREGABALIN (Coupler LLC), PREGABALIN (Creekwood Pharmaceuticals LLC), PREGABALIN (Direct Rx), PREGABALIN (Direct_Rx), PREGABALIN (Direct_Rx), PREGABALIN (Direct_Rx), PREGABALIN (Dr.Reddys Laboratories), PREGABALIN (Eskayef Pharmaceuticals Limited), PREGABALIN (Exelan Pharmaceuticals), PREGABALIN (Golden State Medical Supply), PREGABALIN (Indoco Remedies Limited), PREGABALIN (MARKSANS PHARMA LIMITED), PREGABALIN (Major Pharmaceuticals), PREGABALIN (Mylan Pharmaceuticals), PREGABALIN (NorthStar RxLLC), PREGABALIN (Novadoz Pharmaceuticals LLC), PREGABALIN (Novadoz Pharmaceuticals LLC), PREGABALIN (Patrin Pharma), PREGABALIN (Preferred Pharmaceuticals), PREGABALIN (Preferred Pharmaceuticals), PREGABALIN (Preferred Pharmaceuticals), PREGABALIN (Preferred Pharmaceuticals), PREGABALIN (Preferred Pharmaceuticals), PREGABALIN (Preferred Pharmaceuticals), PREGABALIN (Preferred Pharmaceuticals), PREGABALIN (Preferred Pharmaceuticals), PREGABALIN (Preferred Pharmaceuticals), PREGABALIN (Preferred Pharmaceuticals), PREGABALIN (Preferred Pharmaceuticals), PREGABALIN (Proficient Rx LP), PREGABALIN (Proficient Rx LP), PREGABALIN (Proficient Rx LP), PREGABALIN (Proficient Rx LP), PREGABALIN (Proficient Rx LP), PREGABALIN (Proficient Rx LP), PREGABALIN (Proficient Rx LP), PREGABALIN (Proficient Rx LP), PREGABALIN (Proficient Rx LP), PREGABALIN (Proficient Rx LP), PREGABALIN (Proficient Rx LP), PREGABALIN (Proficient Rx LP), PREGABALIN (Proficient Rx LP), PREGABALIN (Proficient Rx LP), PREGABALIN (Proficient Rx LP), PREGABALIN (Proficient Rx LP), PREGABALIN (Proficient Rx LP), PREGABALIN (Proficient Rx LP), PREGABALIN (Proficient Rx LP), PREGABALIN (Proficient Rx LP), PREGABALIN (Proficient Rx LP), PREGABALIN (Quality Care Products), PREGABALIN (Quality Care Products), PREGABALIN (Quality Care Products), PREGABALIN (Quality Care Products), PREGABALIN (Quality Care Products), PREGABALIN (REMEDYREPACK), PREGABALIN (REMEDYREPACK), PREGABALIN (REMEDYREPACK), PREGABALIN (REMEDYREPACK), PREGABALIN (REMEDYREPACK), PREGABALIN (REMEDYREPACK), PREGABALIN (REMEDYREPACK), PREGABALIN (REMEDYREPACK), PREGABALIN (REMEDYREPACK), PREGABALIN (REMEDYREPACK), PREGABALIN (REMEDYREPACK), PREGABALIN (REMEDYREPACK), PREGABALIN (REMEDYREPACK), PREGABALIN (REMEDYREPACK), PREGABALIN (REMEDYREPACK), PREGABALIN (REMEDYREPACK), PREGABALIN (REMEDYREPACK), PREGABALIN (Rising Pharma Holdings), PREGABALIN (ST. MARY'S MEDICAL PARK PHARMACY), PREGABALIN (ST. MARY'S MEDICAL PARK PHARMACY), PREGABALIN (ST. MARY'S MEDICAL PARK PHARMACY), PREGABALIN (ST. MARY'S MEDICAL PARK PHARMACY), PREGABALIN (ST. MARY'S MEDICAL PARK PHARMACY), PREGABALIN (ST. MARY'S MEDICAL PARK PHARMACY), PREGABALIN (ST. MARY'S MEDICAL PARK PHARMACY), PREGABALIN (ScieGen Pharmaceuticals), PREGABALIN (ScieGen Pharmaceuticals), PREGABALIN (Solco Healthcare US), PREGABALIN (St Mary's Medical Park Pharmacy), PREGABALIN (St. Mary's Medical Park Pharmacy), PREGABALIN (St. Mary's Medical Park Pharmacy), PREGABALIN (St. Mary's Medical Park Pharmacy), PREGABALIN (St. Mary's Medical Park Pharmacy), PREGABALIN (Sun Pharmaceutical Industries), PREGABALIN (Torrent Pharmaceuticals Limited), PREGABALIN (Tris Pharma), PREGABALIN (Westminster Pharmaceuticals), PREGABALIN (Westminster Pharmaceuticals), PREGABALIN CAPSULES, CV (Cipla USA), PREGABALIN EXTENDED RELEASE (ScieGen Pharmaceuticals), PREGABLIN (Macleods Pharmaceuticals Limited)

Classification:
* Anatomical Therapeutic Chemical (ATC) classification > N NERVOUS SYSTEM > N02 ANALGESICS > N02B OTHER ANALGESICS AND ANTIPYRETICS > N02BF Gabapentinoids > N02BF02 Pregabalin
* USP drug classification > Anticonvulsants > Gamma-aminobutyric Acid (GABA) Augmenting Agents > GABA Agents, Other > Pregabalin
* USP drug classification > Central Nervous System Agents > Fibromyalgia Agents > Pregabalin
* USP drug classification > Central Nervous System Agents > Central Nervous System, Other > Pregabalin
* Therapeutic category of drugs in Japan > 1  Agents affecting nervous system and sensory organs > 11  Agents affecting central nervous system > 119  Miscellaneous > 1190  Miscellaneous
* Drug groups > Neuropsychiatric agent > DG03199  Antiepileptic agent > DG02037  GABA mimetic antiepileptic > DG01574  Calcium channel alpha-2 delta blocker
* Drug classes > Neuropsychiatric agent > DG03199  Antiepileptic agent
* Target-based classification of drugs > Ion channels > Voltage-gated ion channels > Calcium channels > CACNA2D
* New drug approvals in the USA [br08319.html] > New molecular entities and new therapeutic biological products
* New drug approvals in Europe [br08329.html] > European public assessment reports (EPAR) authorised medicine
* New drug approvals in Japan [br08318.html] > Drugs with new active ingredients
* New drug approvals in the USA, Europe and Japan [br08328.html] > Approval dates by FDA, EMA and PMDA

Comment:
* GABA analog
* Therapeutic category: 1190
* ATC code: N02BF02
* Product: D02716<JP/US>

Cross-references:
* CAS: 148553-50-8
* PubChem: 17396883
* ChEBI: 64356
* LigandBox: D02716
* NIKKAJI: J702.547E
